Sco-GEM: Cholesterol metabolism
Organism: Streptomyces coelicolor A3(2)
2 reactions and 6 genes.
The model file names no subsystems; reactions are grouped by the subsystem or pathway that their identifiers have in BiGG, VMH, KEGG or MetaCyc, so a group may be only a fragment of its pathway.

1. Acetoacetyl-CoA:acetate CoA-transferase, EC 6.2.1.16
   Acetoacetate + ATP + CoA => Acetoacetyl-CoA + AMP + Diphosphate  (cytoplasm)
   Genes: SCO1393

2. farnesyltranstransferase, EC 2.5.1.29
   Farnesyl diphosphate + Isopentenyl diphosphate => Geranylgeranyl diphosphate + Diphosphate  (cytoplasm)
   Genes: SCO0185 or SCF73.12c or SCO0568 or SCO5250 or SC6A5.12

Genes: SCO1393, SCO0185, SCF73.12c, SCO0568, SCO5250, SC6A5.12